decamethrin
Coturnix coturnix, Comparative Toxicogenomics Database, MeSH C017180

Decamethrin results in increased expression of mRNA:
- AIFM1, ATF6, CASP3, EIF2AK3, ERN1, HSPA5 (PMID 35446475)

Decamethrin results in increased expression of protein:
- BAX, CASP3 (PMID 35446475)

Decamethrin results in decreased expression of mRNA:
- BCL2 (PMID 35446475)

Decamethrin results in decreased activity of protein:
- SOD1 (PMID 35446475)

Effects on cell and tissue processes:
- decamethrin results in increased negative regulation of ATP biosynthetic process, in Cerebrum (PMID 35446475)
- decamethrin results in increased positive regulation of apoptotic process, in Cerebrum, Neurons (PMID 35446475)
